Pathway: chlorophyll biosynthesis
Organism: Jannaschia sp. (strain CCS1)

Class: Porphyrin-containing compound metabolism

Member: Isopentenyl-diphosphate Delta-isomerase, gene idi (Jann_0168), UniProt Q28W27, EC 5.3.3.2
  isopentenyl diphosphate = dimethylallyl diphosphate [RHEA:23284]
  Cofactors: Mg(2+), Mn(2+)
  Location: Cytoplasm
  Function: Catalyzes the 1,3-allylic rearrangement of the homoallylic substrate isopentenyl (IPP) to its highly electrophilic allylic isomer, dimethylallyl diphosphate (DMAPP).
  Evidence for the pathway: by sequence model
